Cancer stem cells supporting activities of CD44v6
Pancreatic cancer stem cell markers and exosomes - the incentive push. Sarah Heiler, et al. World J Gastroenterol. 2016 Jul 14;22(26):5971-6007. PMC4948278, F2

Cancer stem cells supporting activities of CD44v6. A: Structure of CD44 including insertion of variant exon products; B: CD44v6 is engaged in assembling the HA matrix by inducing HAS transcription. The matrix supports CD44 activation; C: GEM-located CD44/CD44v6 is src associated and cooperates with adjacent integrins. Activated ERM proteins and Ankyrin link CD44 to the cytoskeleton and initiate RhoA and ROK activation, which together play an important role in CSC motility; D: CD44v6 is engaged in uPAR and MMP transcription. It associates with MMP14, which captures MMP2 and MMP9, supporting ECM degradation and remodeling; E: GEM-located CD44v6 can be cleaved by TACE and subsequently by PSN2. CD44-ICD is a powerful cotranscription factor, which induces beside others CD44 transcription; F: There are several pathways, whereby CD44v6 supports CSC survival and apoptosis resistance. It cooperates with c-Met, which is brought into vicinity by CD44v6-bound HGF; a complex of CD44, Annexin II, S100A and HAS stabilizes MDR1; stress induces merlin phosphorylation, which dissociates from CD44 and hampers activation of the Hippo pathway; G: One pathway of CD44-linked induction of EMT relies on TNFα that fosters CD44 expression and CD44 cooperativity with TGFβRII promoting Smad signaling. CD44 also is engaged in activation of Nanog and in repressing miRNA transcription that targets EMT proteins (not shown). The majority of these CSC supporting activities of CD44/CD44v6 rely on GEM-recruited CD44. CSC: Cancer stem cells; GEM: Glycolipid-enriched microdomains; ERM: Cytoskeletal proteins ezrin, radixin, moesin; EMT: Epithelial mesenchymal transition; TNFα: Tumor necrosis factor α; TGFβ: Transforming growth factor β; TACE: TNFα converting enzyme.

Possible Homo sapiens genes, matched automatically to the figure's text: CD44, CD4, CD46, MMP14, MMP2, MMP9, RHOA, HGF, PBK, CAP1, CAP2
